Disease: Congenital nephrogenic diabetes insipidus
KEGG disease H00252
Category: Urinary system disease

Nephrogenic diabetes insipidus (NDI) is characterized by renal insensitivity to the antidiuretic effect of arginine vasopressin.

## Genes
- (NDI1) AVPR2 (arginine vasopressin receptor 2)
- (NDI2) AQP2 (aquaporin 2)

## Pathways
- Vasopressin-regulated water reabsorption (hsa04962)

## Classification
- Human diseases in ICD-11 classification > 16 Diseases of the genitourinary system > Diseases of the urinary system > GB90  Certain specified disorders of kidney or ureter

## Cross-references
- ICD-11: GB90.4A
- MeSH: D018500
- OMIM: 304800 125800

## References
- Linshaw MA. Back to basics: congenital nephrogenic diabetes insipidus. Pediatr Rev 28:372-80 (2007) doi:10.1542/pir.28-10-372
- Bichet DG. Nephrogenic diabetes insipidus. Adv Chronic Kidney Dis 13:96-104 (2006) doi:10.1053/j.ackd.2006.01.006
- Knoers NV and Deen PM. Molecular and cellular defects in nephrogenic diabetes insipidus. Pediatr Nephrol 16:1146-52 (2001) doi:10.1007/s004670100051
